Proposed molecular mechanism by which PBM preserves erectile function in diabetic mice
Photobiomodulation therapy for diabetic erectile dysfunction targeting neuroinflammation and neurovascular regeneration. Limanjaya Anita, et al. Sci Rep. 2025;15(NA). PMC12217801, F6

Schematic representation of the proposed molecular mechanism by which PBM preserves erectile function in diabetic mice. PBM enhances mitochondrial function, activating the PI3K/AKT signaling pathway and promoting AKT phosphorylation. This activation upregulates proangiogenic factors, including VEGF, eNOS, Ang-1, and FGF-2, supporting endothelial repair and vascular regeneration while inhibiting pro-apoptotic Caspase-3 signaling. Activated AKT also facilitates the synthesis of nucleotides, proteins, and lipids essential for tissue regeneration. PBM increases NO levels, which contribute to pro-survival signaling and vasodilation and induces neurotrophic factors such as BDNF, NGF, and NT-3 promoting neurogenesis and neural repair. These combined effects highlight PBM’s potential in restoring cellular, vascular, and neuronal functions in diabetic conditions. PBM, photobiomodulation; PI3K, phosphoinositide 3-kinase; VEGF, vascular endothelial growth factor; eNOS, endothelial nitric oxide synthase; Ang-1, angiopoietin-1; FGF-2, Fibroblast growth factor 2; NO, nitric oxide; BDNF, brain-derived neurotrophic factor; NGF, nerve growth factor; NT-3, neurotrophin-3

Text mining of the figure suggests these Homo sapiens genes: MAX, BDNF, NGF, FGF2
